Reaction: 2 glutathione (MNXM490899) + L-cystine (MNXM927) = 2 L-cysteine (MNXM738068)
Not balanced or not checked.

The same reaction in each source database:
- ModelSEED: 2 GSH + Cystine = 2 L-Cysteine

Names: glutathione--cystine transhydrogenase
EC numbers: 1.8.4.4 (glutathione--cystine transhydrogenase)
Source identifiers: ModelSEED rxn41379
MetaNetX MNXR184017
